Organism: Salmonella heidelberg (strain SL476)

Sub-pathway: GMP from XMP (L-Gln route)
Step 1 of 1: GMP synthase [glutamine-hydrolyzing], gene guaA (SeHA_C2766), UniProt B4TD82, EC 6.3.5.2
  XMP + L-glutamine + ATP + H2O = GMP + L-glutamate + AMP + diphosphate + 2 H(+) [RHEA:11680]
  Function: Catalyzes the synthesis of GMP from XMP.
  Evidence for the pathway: by sequence model

Pathway: GMP biosynthesis (purine metabolism) in Salmonella heidelberg (strain SL476).
